# iodotyrosine deiodinase
KEGG ortholog K17231
Symbol: IYD, DEHAL1
EC: 1.21.1.1

Pathways
- Thyroid hormone synthesis (map04918)

Diseases
- Thyroid dyshormonogenesis (H00251)

Functional classification
- Enzymes > 1. Oxidoreductases > 1.21  Catalysing the reaction X-H + Y-H = X-Y > 1.21.1  With NAD+ or NADP+ as acceptor > 1.21.1.1  iodotyrosine deiodinase

Genes in model organisms
- Homo sapiens (human): IYD
- Mus musculus (house mouse): Iyd
- Drosophila melanogaster (fruit fly): Iyd
- Caenorhabditis elegans (nematode): sup-18
- Rattus norvegicus (rat): Iyd
- Danio rerio (zebrafish): iyd

References
- Gnidehou S et al. Iodotyrosine dehalogenase 1 (DEHAL1) is a transmembrane protein involved in the recycling of iodide close to the thyroglobulin iodination site. FASEB J 18:1574-6 (2004) doi:10.1096/fj.04-2023fje
